# glycine hydroxymethyltransferase (Serine hydroxymethyltransferase, glyA, UniProt P0A825)

Organism: Escherichia coli K-12
EC: 2.1.2.1

## Function
Involved in catalytic activity. Interconversion of serine and glycine.

## Reactions catalysed
Tetrahydrofolic acid + L-Serine <=> 5,10-Methylene-THF + Glycine + Water